polymyxin resistance

Source: MetaCyc pathway diagram

Identifier: PWY0-1338

Processes:
1. UDP-α-D-glucuronate + NAD+ => CO2 + UDP-β-L-threo-pentapyranos-4-ulose + NADH
   catalysed by: ArnA
2. UDP-β-L-threo-pentapyranos-4-ulose + glu <=> UDP-4-amino-4-deoxy-β-L-arabinopyranose + 2-oxoglutarate
   catalysed by: ArnB; UDP-4-amino-4,6-dideoxy-N-acetyl-β-L-altrosamine transaminase
3. a 10-formyltetrahydrofolate + UDP-4-amino-4-deoxy-β-L-arabinopyranose => a tetrahydrofolate + H+ + UDP-4-deoxy-4-formamido-β-L-arabinopyranose
   catalysed by: ArnA
4. 4-deoxy-4-formamido-α-L-arabinopyranosyl ditrans,octacis-undecaprenyl phosphate + H2O => formate + 4-amino-4-deoxy-α-L-arabinopyranosyl ditrans,octacis-undecaprenyl phosphate
5. α-D-Kdo-(2→4)-α-D-Kdo-(2→6)-lipid A + 4-amino-4-deoxy-α-L-arabinopyranosyl ditrans,octacis-undecaprenyl phosphate => di-trans,octa-cis-undecaprenyl phosphate + 4'-α-L-Ara4N-α-Kdo-(2→4)-α-Kdo-(2→6)-[P4'-α-L-ara4N]-lipid A
   catalysed by: ArnT [plasma membrane]
6. di-trans,octa-cis-undecaprenyl phosphate + UDP-4-deoxy-4-formamido-β-L-arabinopyranose => 4-deoxy-4-formamido-α-L-arabinopyranosyl ditrans,octacis-undecaprenyl phosphate + UDP
   catalysed by: ArnC [plasma membrane]
